A drug

Properties
Formula: C30H28FN7O3. C7H8O3S
Exact mass: 725.2432
Mol weight: 725.79

Efficacy
Antineoplastic, Tyrosine kinase inhibitor

Targets
TEK (TIE2, CD202)
BCR-ABL [HSA_VAR:25v1]

Pathways of the targets
HIF-1 signaling pathway (hsa04066)
Neurotrophin signaling pathway (hsa04722)
Pathways in cancer (hsa05200)

Class
Antineoplastic
DG01918  Tyrosine kinase inhibitor

The drug described above: Rebastinib Tosylate (USAN)
KEGG drug D10399

Classification
Drug groups > Antineoplastic > DG01918  Tyrosine kinase inhibitor > DG01368  Rebastinib
Target-based classification of drugs > Protein kinases > Receptor tyrosine kinases (RTK) > TIE family > TEK (TIE2, CD202)
Target-based classification of drugs > Protein kinases > Non-receptor tyrosine kinases > ABL family > BCR-ABL [HSA_VAR:25v1]

Comment
Chemical structure group: DG01368

Cross-references
CAS: 1033893-29-6
PubChem: 172232492
